A KEGG ortholog group

Functional classification
- KEGG Orthology (KO) > Brite Hierarchies > Protein families: genetic information processing > Messenger RNA biogenesis
- Messenger RNA biogenesis > Eukaryotic type > mRNA surveillance and transport factors > Factors involved in mRNA localization > Other mRNA localization factors

This ortholog is caprin-2.
KEGG ortholog K18744
Symbol: CAPRIN2, EEG1

Genes in model organisms
- Homo sapiens (human): CAPRIN2
- Mus musculus (house mouse): Caprin2
- Rattus norvegicus (rat): Caprin2
- Danio rerio (zebrafish): caprin2

References
- Shiina N and Tokunaga M. RNA granule protein 140 (RNG140), a paralog of RNG105 localized to distinct RNA granules in neuronal dendrites in the adult vertebrate brain. J Biol Chem 285:24260-9 (2010) doi:10.1074/jbc.M110.108944
